ACSL3 Promotes Hepatocellular Carcinoma Tumorigenesis and Correlates With JAK–STAT3 Signaling
ACSL3 Promotes Hepatocellular Carcinoma Tumorigenesis and Correlates With JAK–STAT3 Signaling. Melika Amelimojarad, et al. Cancer Med. 2026 Feb;15(2). PMC12890578, F9

The schematic illustration predicting that high ACSL3 contributes to HCC progression by enhancing JAK/STAT3 activation, which is associated with increased de novo lipogenesis through the upregulation of FASN, SCD, and ACC, creating a self‐reinforcing metabolic loop in which ACSL3 and STAT3 cooperatively promote lipid metabolic rewiring, leading to elevated lipid droplet accumulation and triglyceride secretion. Conversely, high ACSL3 expression is associated with suppression of PPAR‐α signaling, suggesting reduced lipid catabolism in HCC. The computationally inferred pathways are indicated with dashed lines to distinguish them from experimentally supported interactions
